Pathway: carnitine metabolism
Organism: Streptomyces griseus subsp. griseus (strain JCM 4626 / CBS 651.72 / NBRC 13350 / KCC S-0626 / ISP 5235)

Class: Amine and polyamine metabolism

Member: L-carnitine dehydrogenase, gene SGR_6649, UniProt B1VLT7, EC 1.1.1.108
  carnitine + NAD(+) = 3-dehydrocarnitine + NADH + H(+) [RHEA:19265]
  Location: Cytoplasm
  Function: Catalyzes the NAD(+)-dependent oxidation of L-carnitine to 3-dehydrocarnitine.
  Evidence for the pathway: by sequence model
